Organism: Homo sapiens
Category: Metabolite Pathway / Drug Action

Description:
Triamterene is a diuretic that belongs to the potassium-sparing class of drugs which are commonly used to manage hypertension and edema. It acts by blocking epithelial sodium channels in the late distal convoluted tubule of the nephron. Specifically, triamterene inhibits amiloride-sensitive sodium channels which are responsible for the reabsorption of sodium in the late distal convoluted tubule in the nephron. This primarily contributes to an increase in sodium excretion and consequentially, fluid excretion which decreases blood volume and blood pressure. Potassium secretion is indirectly affected by the inhibition of sodium reabsorption due to the elimination of the electrochemical gradient that drives potassium loss. This leads to an increase in serum potassium concentration -- a common action for potassium-sparing drugs -- and has the potential to induce hyperkalemia which can potentially lead to severe heart arrhythmias.

Proteins:
Sodium/potassium-transporting ATPase subunit alpha-3 (ATP1A3, P13637); Solute carrier family 22 member 2 (SLC22A2, O15244); ATPase, (Na+)/K+ transporting, beta 4 polypeptide (B7ZKV8); Chloride channel protein ClC-Ka (CLCNKA, P51800); Sodium/potassium-transporting ATPase subunit gamma (FXYD2, P54710); Large neutral amino acids transporter small subunit 2 (SLC7A8, Q9UHI5); Sodium/potassium-transporting ATPase subunit beta-3 (ATP1B3, P54709); Solute carrier family 12 member 6 (SLC12A6, Q9UHW9); Sodium- and chloride-dependent transporter XTRP3 (SLC6A20, Q9NP91); Solute carrier family 22 member 6 (SLC22A6, Q4U2R8); 4F2 cell-surface antigen heavy chain (SLC3A2, P08195); Y+L amino acid transporter 1 (SLC7A7, Q9UM01); Y+L amino acid transporter 2 (SLC7A6, Q92536); Amiloride-sensitive sodium channel subunit delta (SCNN1D, P51172); Sodium/potassium-transporting ATPase subunit beta-1 (ATP1B1, P05026); Amiloride-sensitive sodium channel subunit beta (SCNN1B, P51168); Solute carrier family 12 member 3 (SLC12A3, P55017); Sodium/potassium-transporting ATPase subunit beta-2 (ATP1B2, P14415); Excitatory amino acid transporter 3 (SLC1A1, P43005); Sodium/potassium-transporting ATPase subunit alpha-4 (ATP1A4, Q13733); Urea transporter 2 (SLC14A2, Q15849); Sodium/potassium-transporting ATPase subunit alpha-1 (ATP1A1, P05023); Sodium-coupled neutral amino acid transporter 4 (SLC38A4, Q969I6); Amiloride-sensitive sodium channel subunit alpha (SCNN1A, P37088); B(0,+)-type amino acid transporter 1 (SLC7A9, P82251); Neutral and basic amino acid transport protein rBAT (SLC3A1, Q07837); Large neutral amino acids transporter small subunit 1 (SLC7A5, Q01650); Mineralocorticoid receptor (NR3C2, P08235); Amiloride-sensitive sodium channel subunit gamma (SCNN1G, P51170); Sodium/potassium-transporting ATPase subunit alpha-2 (ATP1A2, P50993); Solute carrier family 12 member 1 (SLC12A1, Q13621)

Metabolites:
Aldosterone; Chloride ion; Hydrogen carbonate; Imino acids; L-Amino acid; L-Cysteine; Large Neutral Amino Acids; Organic Anion; Organic Cation; Potassium; Sodium; Triamterene; Urea

Reactions:
1. Transport: Triamterene [Cytosol] => Triamterene [Extracellular Space]; transporter: Solute carrier family 22 member 2 (SLC22A2)
2. Transport: L-Cysteine [Extracellular Space] => L-Cysteine [Cytosol]; transporter: Neutral and basic amino acid transport protein rBAT/B(0,+)-type amino acid transporter 1 (SLC3A1, SLC7A9)
3. Transport: Organic Anion [Cytosol] => Organic Anion [Extracellular Space]; transporter: Solute carrier family 22 member 6 (SLC22A6)
4. Transport: Chloride ion [Cytosol] + Potassium [Cytosol] => Chloride ion [Extracellular Space] + Potassium [Extracellular Space]; transporter: Solute carrier family 12 member 6 (SLC12A6)
5. Transport: Sodium [Extracellular Space] + 2 Chloride ion [Extracellular Space] + Potassium [Extracellular Space] => 2 Chloride ion [Cytosol] + Potassium [Cytosol] + Sodium [Cytosol]; transporter: Solute carrier family 12 member 1 (SLC12A1)
6. Transport: Sodium [Extracellular Space] + Chloride ion [Extracellular Space] => Chloride ion [Cytosol] + Sodium [Cytosol]; transporter: Solute carrier family 12 member 3 (SLC12A3)
7. Transport: Chloride ion [Cytosol] => Chloride ion [Extracellular Space]; transporter: Chloride channel protein ClC-Ka (CLCNKA)
8. Transport: Imino acids [Extracellular Space] + Sodium [Extracellular Space] + Chloride ion [Extracellular Space] => Imino acids [Cytosol] + Chloride ion [Cytosol] + Sodium [Cytosol]; transporter: Sodium- and chloride-dependent transporter XTRP3 (SLC6A20)
9. Transport: 3 Sodium [Cytosol] + 2 Potassium [Extracellular Space] => 3 Sodium [Extracellular Space] + 2 Potassium [Cytosol]; transporter: Sodium/potassium ATPase (ATP1B2, ATP1A1, ATP1B1, FXYD2, ATP1A4, ATP1A2, ATP1B3, ATP1A3)
10. Transport: Organic Cation [Cytosol] => Organic Cation [Extracellular Space]; transporter: Solute carrier family 22 member 2 (SLC22A2)
11. Transport: Sodium [Extracellular Space] => Sodium [Cytosol]; transporter: Epithelial Sodium Channel (SCNN1G, SCNN1D, SCNN1B, SCNN1A)
12. Transport: Large Neutral Amino Acids [Cytosol] => Large Neutral Amino Acids [Extracellular Space]; transporter: SLC3A2/4F2hc Large neutral amino acids transporter small subunit 1 (SLC7A5, SLC3A2), SLC3A2/4F2hc Large neutral amino acids transporter small subunit 2 (SLC7A8, SLC3A2)
13. Transport: Sodium [Extracellular Space] + L-Amino acid [Extracellular Space] => L-Amino acid [Cytosol] + Sodium [Cytosol]; transporter: Excitatory amino acid transporter 3 (SLC1A1)
14. Transport: L-Amino acid [Cytosol] + Sodium [Cytosol] => Sodium [Extracellular Space] + L-Amino acid [Extracellular Space]; transporter: Sodium-coupled neutral amino acid transporter 4 (SLC38A4)
15. Transport: L-Amino acid [Cytosol] + Sodium [Cytosol] => Sodium [Extracellular Space] + L-Amino acid [Extracellular Space]; transporter: SLC3A2/4F2hc Y+L amino acid transporter 2 (SLC3A2, SLC7A6), SLC3A2/4F2hc Y+L amino acid transporter 1 (SLC7A7, SLC3A2)
16. Transport: Hydrogen carbonate [Extracellular Space] => Hydrogen carbonate [Cytosol]
17. Transport: Hydrogen carbonate [Cytosol] => Hydrogen carbonate [Extracellular Space]
18. Transport: Urea [Cytosol] => Urea [Extracellular Space]; transporter: Urea transporter 2 (SLC14A2)
19. Transport: Urea [Extracellular Space] => Urea [Cytosol]; transporter: Urea transporter 2 (SLC14A2)

Regulation:
Inhibition (-): Triamterene [Extracellular Space]; Epithelial Sodium Channel (SCNN1A, SCNN1G, SCNN1D, SCNN1B) [Cell Membrane]; Triamterene inhibition of Epithelial Sodium Channel

Linked pathways:
Triamterene inhibition of Epithelial Sodium Channel; Transcription/Translation (SMP0000019) via Epithelial Sodium Channel, Sodium/potassium ATPase, Active Mineralocorticoid receptor (Homo sapiens)_Aldosterone

References:
PMID 10653443, PMID 1092541, PMID 29126136, PMID 8278374, PMID 8023962, PMID 9654208, PMID 7490094, PMID 7762608, PMID 9813171, PMID 7499195, PMID 16423824, PMID 19520916, PMID 12107247, PMID 9260930, PMID 12089365

Pathway: Triamterene Action Pathway (SMP0000132, PW000341)